PLA2G10 (phospholipase A2, group X)
Signalling relations curated in SPIKE. Organism: Homo sapiens.

Interacts with: MYO10 (IP) [PMID 16169070]